A-836339
Rattus norvegicus, Comparative Toxicogenomics Database, MeSH C540311

Interactions in context:
- A-836339 binds to and results in increased activity of CNR2 protein (PMID 18931146)
